Anti-Inflammatory Agents
Homo sapiens, Comparative Toxicogenomics Database, MeSH D000893

Anti-Inflammatory Agents binds to protein:
- SLC22A6, SLC22A8 (PMID 19378467)

Interactions in context:
- Anti-Inflammatory Agents binds to and results in decreased activity of GPR4 protein (PMID 32370492)
- [Anti-Inflammatory Agents binds to and results in decreased activity of GPR4 protein] inhibits the reaction [[Biological Factors binds to Sugars] which results in increased expression of IL1B mRNA] (PMID 32370492)
- [Anti-Inflammatory Agents binds to and results in decreased activity of GPR4 protein] inhibits the reaction [[Biological Factors binds to Sugars] which results in increased expression of IL1B protein] (PMID 32370492)
- [Anti-Inflammatory Agents binds to and results in decreased activity of GPR4 protein] inhibits the reaction [[Biological Factors binds to Sugars] which results in increased expression of IL6 mRNA] (PMID 32370492)
- [Anti-Inflammatory Agents binds to and results in decreased activity of GPR4 protein] inhibits the reaction [[Biological Factors binds to Sugars] which results in increased expression of IL6 protein] (PMID 32370492)
- [Anti-Inflammatory Agents binds to and results in decreased activity of GPR4 protein] inhibits the reaction [[Biological Factors binds to Sugars] which results in increased expression of MMP13 mRNA] (PMID 32370492)
- [Anti-Inflammatory Agents binds to and results in decreased activity of GPR4 protein] inhibits the reaction [[Biological Factors binds to Sugars] which results in increased expression of MMP13 protein] (PMID 32370492)
- [Anti-Inflammatory Agents binds to and results in decreased activity of GPR4 protein] inhibits the reaction [[Biological Factors binds to Sugars] which results in increased expression of MMP3 mRNA] (PMID 32370492)
- [Anti-Inflammatory Agents binds to and results in decreased activity of GPR4 protein] inhibits the reaction [[Biological Factors binds to Sugars] which results in increased expression of MMP3 protein] (PMID 32370492)
- [Anti-Inflammatory Agents binds to and results in decreased activity of GPR4 protein] inhibits the reaction [[Biological Factors binds to Sugars] which results in increased expression of NOS2 mRNA] (PMID 32370492)
- [Anti-Inflammatory Agents binds to and results in decreased activity of GPR4 protein] inhibits the reaction [[Biological Factors binds to Sugars] which results in increased expression of NOS2 protein] (PMID 32370492)
- [Anti-Inflammatory Agents binds to and results in decreased activity of GPR4 protein] inhibits the reaction [[Biological Factors binds to Sugars] which results in increased expression of PTGS2 mRNA] (PMID 32370492)
- [Anti-Inflammatory Agents binds to and results in decreased activity of GPR4 protein] inhibits the reaction [[Biological Factors binds to Sugars] which results in increased expression of PTGS2 protein] (PMID 32370492)
- [Anti-Inflammatory Agents binds to and results in decreased activity of GPR4 protein] inhibits the reaction [[Biological Factors binds to Sugars] which results in increased expression of TNF mRNA] (PMID 32370492)
- [Anti-Inflammatory Agents binds to and results in decreased activity of GPR4 protein] inhibits the reaction [[Biological Factors binds to Sugars] which results in increased expression of TNF protein] (PMID 32370492)

Effects on cell and tissue processes:
- [Anti-Inflammatory Agents binds to and results in decreased activity of GPR4 protein] inhibits the reaction [[Biological Factors binds to Sugars] which results in increased positive regulation of collagen catabolic process], in Chondrocytes, Cell Line (PMID 32370492)
- [Anti-Inflammatory Agents binds to and results in decreased activity of GPR4 protein] inhibits the reaction [[Biological Factors binds to Sugars] which results in increased positive regulation of NF-kappaB transcription factor activity], in Chondrocytes, Cell Line (PMID 32370492)
- [Anti-Inflammatory Agents binds to and results in decreased activity of GPR4 protein] inhibits the reaction [[Biological Factors binds to Sugars] which results in increased positive regulation of nitric oxide biosynthetic process], in Chondrocytes, Cell Line (PMID 32370492)
- [Anti-Inflammatory Agents binds to and results in decreased activity of GPR4 protein] inhibits the reaction [[Biological Factors binds to Sugars] which results in increased positive regulation of prostaglandin biosynthetic process], in Chondrocytes, Cell Line (PMID 32370492)
- [Anti-Inflammatory Agents binds to and results in decreased activity of GPR4 protein] inhibits the reaction [[[Biological Factors binds to Sugars] which results in increased positive regulation of prostaglandin biosynthetic process] which results in increased abundance of Dinoprostone], in Chondrocytes, Cell Line (PMID 32370492)
- [Anti-Inflammatory Agents binds to and results in decreased activity of GPR4 protein] inhibits the reaction [[[Biological Factors binds to Sugars] which results in increased positive regulation of protein localization to nucleus] which affects the localization of RELA protein], in Chondrocytes, Cell Line (PMID 32370492)
